L-valine biosynthesis in Roseobacter denitrificans (strain ATCC 33942 / OCh 114) (Erythrobacter sp. (strain OCh 114)) (Roseobacter denitrificans)

Class: Amino-acid biosynthesis

Sub-pathway: L-valine from pyruvate
Step 2 of 4: Ketol-acid reductoisomerase (NADP(+)), gene ilvC (RD1_1954), UniProt Q168N1, EC 1.1.1.86
  (2R)-2,3-dihydroxy-3-methylbutanoate + NADP(+) = (2S)-2-acetolactate + NADPH + H(+) [RHEA:22068]
  (2R,3R)-2,3-dihydroxy-3-methylpentanoate + NADP(+) = (S)-2-ethyl-2-hydroxy-3-oxobutanoate + NADPH + H(+) [RHEA:13493]
  Cofactors: Mg(2+)
  Function: Involved in the biosynthesis of branched-chain amino acids (BCAA). Catalyzes an alkyl-migration followed by a ketol-acid reduction of (S)-2-acetolactate (S2AL) to yield (R)-2,3-dihydroxy-isovalerate. In the isomerase reaction, S2AL is rearranged via a Mg-dependent methyl migration to produce 3-hydroxy-3-methyl-2-ketobutyrate (HMKB). In the reductase reaction, this 2-ketoacid undergoes a metal-dependent reduction by NADPH to yield (R)-2,3-dihydroxy-isovalerate.
  Evidence for the pathway: by sequence model
